Curated chemical-gene interactions, Comparative Toxicogenomics Database
Organism: Rattus norvegicus

The compound affects the localization of protein:
- Hspa8 (PMID 10469394)

Compound: Polyglutamic Acid (MeSH D011099)
